Urea Cycle and Amino Acid Metabolisms in an organism that the file does not name
Subsystem of OptFlux repository model iCce806, a genome-scale metabolic model of an organism that the file does not name. It holds 7 reactions and 6 genes.

reaction | equation | compartment | EC | gene rule | PMID
acetylornithine_transaminase | N2 Acetyl L ornithine + 2 Oxoglutarate <-> N Acetyl L glutamate 5 semialdehyde + L Glutamate | cytosol | 2.6.1.11 | cce_3094 | -
N acetyl g glutamyl phosphate reductase | N Acetyl L glutamate 5 semialdehyde + NADP+ + Phosphate <-> N Acetyl L glutamyl 5 phosphate + H+ + Nicotinamide adenine dinucleotide phosphate reduced | cytosol | 1.2.1.38 | cce_0064 | -
N acetylglutamate synthase | Acetyl CoA + L Glutamate -> N Acetyl L glutamate + CoA + H+ | cytosol | 2.3.1.1 | cce_4314 | -
acetylglutamate_kinase | N Acetyl L glutamate + ATP -> N Acetyl L glutamyl 5 phosphate + ADP | cytosol | 2.7.2.8 | cce_3224 | -
ornithine_transacetylase | N2 Acetyl L ornithine + L Glutamate <-> N Acetyl L glutamate + L Ornithine | cytosol | 2.3.1.35 | cce_4314 | -
ornithine_carbamoyltransferase | Carbamoyl phosphate + L Ornithine <-> L Citrulline + H+ + Phosphate | cytosol | 2.1.3.3 | cce_3251 | -
argininosuccinate_lyase | Nomega L Argininosuccinate <-> L Arginine + Fumarate | cytosol | 4.3.2.1 | cce_0232 | -